Gasotransmitters: Potential Therapeutic Molecules of Fibrotic Diseases
Gasotransmitters: Potential Therapeutic Molecules of Fibrotic Diseases. Yingqing Chen, et al. Oxid Med Cell Longev. 2021;2021:3206982. PMC8478550, F3

The interference mechanisms of CO in fibrotic diseases. Low-dose exogenous and endogenous CO can interfere with the TGF-β and NF-κB signaling pathway via reducing the expression of fibrosis and inflammatory-related genes. In addition, CO can also inhibit the TGF-β signaling by the stimulation of autophagy.

Possible Homo sapiens genes, matched automatically to the figure's text: SMAD3, SMAD2, SMAD4, NOX4, NLRP3
